TICAM1 (Homo sapiens): relations recorded in Comparative Toxicogenomics Database
Pathway Commons computed the links between genes from records about chemicals. Many just mean that two genes share a chemical or a treatment in the cited papers.

TICAM1 has its expression controlled by INS [PMID 28628672]; TNF [PMID 30096344].
TICAM1 is affected by 17beta-estradiol [PMID 23019147, 31614463]; 2-methylcholine [PMID 21179406]; 3-isobutyl-1-methyl-7H-xanthine [PMID 28628672]; Copper [PMID 30911355]; Lactic Acid [PMID 30851411]; N(alpha)-methyl-L-tryptophan [PMID 31054353]; N-methyl-4-phenylpyridinium [PMID 24810058]; Resveratrol [PMID 23452621, 23557933]; aflatoxin B1 [PMID 20106945]; aripiprazole [PMID 31476115]; aristolochic acid A [PMID 33212167]; bis(2-ethylhexyl) phthalate [PMID 31163220]; bisphenol A [PMID 28628672]; chelator [PMID 30911355]; copper(II) sulfate [PMID 19549813]; crocidolite asbestos [PMID 25351596]; curcumin [PMID 23452621]; cyclosporin A [PMID 25562108]; dexamethasone [PMID 28628672]; dicrotophos [PMID 28302478]; dioxygen [PMID 23452621]; doxorubicin [PMID 29959987]; genistein [PMID 23452621]; gold molecular entity [PMID 30096344]; indometacin [PMID 28628672].
TICAM1 is affected by menadione [PMID 20044591]; methotrexate [PMID 21678067]; nickel atom [PMID 25583101]; ochratoxin A [PMID 30763683]; ozone [PMID 21543283, 31476115]; phenobarbital [PMID 19159669]; poly(I:C) [PMID 21418039]; quercetin [PMID 21632981]; silicon dioxide [PMID 25351596, 25895662]; silver molecular entity [PMID 30096344]; sodium arsenite [PMID 25879800]; urethane [PMID 28818685]; valproic acid [PMID 29154799].